# Lipoxins

SwissLipids class SLM:000501318.
Parent class: Eicosanoid derivatives
ChEBI: CHEBI:67022
Lipid structures in the class: 7